A compound

## Properties
- Formula: C19H26O3
- Exact mass: 302.1882
- Mol weight: 302.41

## Reactions
- this compound + Oxygen + [Reduced NADPH---hemoprotein reductase] <=> Estradiol-17beta + Formate + [Oxidized NADPH---hemoprotein reductase] + H2O (R03087, EC 1.14.14.14)
- 19-Hydroxytestosterone + [Reduced NADPH---hemoprotein reductase] + Oxygen <=> this compound + [Oxidized NADPH---hemoprotein reductase] + 2 H2O (R04761, EC 1.14.14.14)

## Pathways
- Steroid hormone biosynthesis (map00140)
- Metabolic pathways (map01100)

## Classification
- Lipids > ST  Sterol lipids > ST02 Steroids > ST0202 C19 steroids (androgens) and derivatives

Name of this compound: 19-Oxotestosterone
KEGG compound C05295

## Cross-references
- PubChem: 7679
- NIKKAJI: J1.968.925E
